Reaction: H+ + NADPH + (-)-alpha-Thujone <-> NADP+ + (-)-Thujol (SABIO-RK)

Arabidopsis thaliana: With NAD(+) or NADP(+) as acceptor (EC 1.1.1), At2g29150 (Q9ZW03). Source: Substrate flexibility and reaction specificity of tropinone reductase-like short-chain dehydrogenases (PMID 24583623).
  NADPH + (-)-alpha-Thujone + H+ => NADP+ + (-)-Thujol; recombinant; pH 5, 30 °C; concentration(NADPH) 0.0002 M, kcat 0.25 ± 0.009 s^-1, Km((-)-alpha-Thujone) 0.0008915 ± 8.6e-05 M, concentration((-)-alpha-Thujone) 1e-05 to 0.005 M, kcat/Km((-)-alpha-Thujone) 280 M^-1 s^-1
Arabidopsis thaliana: With NAD(+) or NADP(+) as acceptor (EC 1.1.1), SAG13 (Q9ZW18). Source: Substrate flexibility and reaction specificity of tropinone reductase-like short-chain dehydrogenases (PMID 24583623).
  NADPH + H+ + (-)-alpha-Thujone => (-)-Thujol + NADP+; recombinant; pH 5, 30 °C; Km((-)-alpha-Thujone) 0.00134 ± 0.00021 M, kcat 0.11 ± 0.007 s^-1, concentration((-)-alpha-Thujone) 1e-05 to 0.005 M, concentration(NADPH) 0.0002 M, kcat/Km((-)-alpha-Thujone) 80 M^-1 s^-1
Cochlearia officinalis: With NAD(+) or NADP(+) as acceptor (EC 1.1.1), TR (A7DY56). Source: Substrate flexibility and reaction specificity of tropinone reductase-like short-chain dehydrogenases (PMID 24583623).
  (-)-alpha-Thujone + NADPH + H+ => NADP+ + (-)-Thujol; recombinant; pH 5, 30 °C; kcat/Km((-)-alpha-Thujone) 7080 M^-1 s^-1, concentration(NADPH) 0.0002 M, Km((-)-alpha-Thujone) 6.5e-05 ± 6.3e-06 M, kcat 0.46 ± 0.009 s^-1, concentration((-)-alpha-Thujone) 1e-05 to 0.005 M